An enzyme

Reaction:
* 2,6-dihydroxybenzoate = 1,3-dihydroxybenzene + CO2

Reactions in KEGG:
* 2,6-Dihydroxybenzoate <=> Resorcinol + CO2 (R11353)

Substrates:
* 2,6-dihydroxybenzoate

Products:
* 1,3-dihydroxybenzene; CO2

Pathways:
* Benzoate degradation (map00362)
* Microbial metabolism in diverse environments (map01120)

Name of this enzyme: gamma-resorcylate decarboxylase
EC 4.1.1.103
Class: Lyases > Carbon-carbon lyases > Carboxy-lyases
Systematic name: 2,6-dihydroxybenzoate carboxy-lyase
Also called: graF (gene name); tsdA (gene name)

Comment:
* The enzyme, characterized from several bacterial strains, is involved in the degradation of gamma-resorcylate. It contains a zinc ion and a water molecule at the active site. The reaction is reversible, but equilibrium greatly favors the decarboxylation reaction.

Orthologs:
* gamma-resorcylate decarboxylase (graF, K20941)

History:
* EC 4.1.1.103 created 2016

References:
* Yoshida M et al. Thermophilic, reversible gamma-resorcylate decarboxylase from Rhizobium sp. strain MTP-10005: purification, molecular characterization, and expression. J Bacteriol 186:6855-63 (2004) PMID:15466039
* Ishii Y et al. Reversible and nonoxidative gamma-resorcylic acid decarboxylase: characterization and gene cloning of a novel enzyme catalyzing carboxylation of resorcinol, 1,3-dihydroxybenzene, from Rhizobium radiobacter. Biochem Biophys Res Commun 324:611-20 (2004) PMID:15474471
* Matsui T et al. Regioselective carboxylation of 1,3-dihydroxybenzene by 2,6-dihydroxybenzoate decarboxylase of Pandoraea sp. 12B-2. Appl Microbiol Biotechnol 73:95-102 (2006) PMID:16683134
* Goto M et al. Crystal structures of nonoxidative zinc-dependent 2,6-dihydroxybenzoate (gamma-resorcylate) decarboxylase from Rhizobium sp. strain MTP-10005. J Biol Chem 281:34365-73 (2006) PMID:16963440
* Kasai D et al. gamma-Resorcylate catabolic-pathway genes in the soil actinomycete Rhodococcus jostii RHA1. Appl Environ Microbiol 81:7656-65 (2015) PMID:26319878
